Class: enzyme

Ligands:
1. SLC-0111 (inhibitor, inhibition, selective; pKi 7.3; human; PMID 26233435)
2. compound 11 [PMID: 41150938] (inhibitor, inhibition; pKi 7.5; human; PMID 41150938)
3. compound 5a [PMID: 31287314] (inhibitor, inhibition; pKi 6.4; human; PMID 31287314)
4. compound 5b  [PMID: 31287314] (inhibitor, inhibition; pKi 5.0; human; PMID 31287314)
5. gamma-valerolactone (inhibitor, inhibition; pKi 6.0; human; PMID 22137345)

Target: carbonic anhydrase 9
Family: Carbonic anhydrases
Genes: human CA9; mouse Ca9; rat Ca9